Pathway figure: mt-ncRNA retrograde signalling
Paper: Small but mighty: mitochondrial DNA at the centre of retrograde signalling. Eve Harding, et al. Cell Commun Signal. 2026;24(NA). PMC13173781, F4
Possible Homo sapiens genes, matched automatically to the figure's text: BAX, EIF2A, IRF3, TBK1, IL6, TNF, MPC1, MT-TA

Caption: mt-ncRNA retrograde signalling. Mitochondrial-derived ncRNAs originate from mtDNA and initiate retrograde signalling indirectly by altering cell homeostasis: modulating miRNAs, preventing global protein synthesis, inhibiting p53, chaperoning proteins into the mitochondria to maintain homeostasis, and modulating ATP production and Ca²⁺ handling. They also directly initiate retrograde signalling by translocating into the nucleus to modulate splicing factors that promote mitochondrial bioenergetics and metabolism. As well as activate cytosolic signalling, including MAPK and RIG-I like receptor pathways, resulting in a proinflammatory environment
